Relations of Homo sapiens FLI1 in Comparative Toxicogenomics Database, through Pathway Commons
Pathway Commons computed the links between genes from records about chemicals. Many just mean that two genes share a chemical or a treatment in the cited papers.

FLI1 has its expression controlled by INS [PMID 28628672]; NOG [PMID 27188386]; TGFB1 [PMID 30165855]; THPO.
FLI1 is affected by 17beta-estradiol [PMID 30165855]; 2-palmitoylglycerol [PMID 37199045]; 3-isobutyl-1-methyl-7H-xanthine [PMID 28628672]; 4,4'-sulfonyldiphenol [PMID 31601247]; Aflatoxin B2 alpha [PMID 30157460]; Anagrelide [PMID 20586925]; Delta(9)-tetrahydrocannabinol [PMID 29691375]; aflatoxin B1 [PMID 30157460]; all-trans-retinoic acid [PMID 16211290, 18230668, 21934132, 33167477]; anagrelide [PMID 20586925]; arsenite(3-) [PMID 23974009]; atrazine [PMID 22378314]; benzo[a]pyrene [PMID 20064835, 27901495, 30157460]; benzo[a]pyrene diol epoxide I [PMID 20382639]; benzo[e]pyrene [PMID 30157460]; bis(2-ethylhexyl) phthalate [PMID 31163220]; bisphenol A [PMID 28628672, 31601247]; chromium(6+) [PMID 30690063]; cyclosporin A [PMID 27989131]; dexamethasone [PMID 28628672]; dorsomorphin [PMID 27188386]; doxorubicin [PMID 29803840]; fulvestrant [PMID 31601247]; indometacin [PMID 28628672]; mercury dibromide [PMID 27188386].
FLI1 is affected by methapyrilene [PMID 30157460]; methyl methanesulfonate [PMID 23649840, 26011545]; nickel sulfate [PMID 22714537]; ozone [PMID 35430440]; phenylmercury acetate [PMID 26272509, 27188386]; potassium chromate [PMID 22714537]; romidepsin [PMID 15849726]; sodium arsenite [PMID 12634122, 28589171, 29361514, 34032870]; trichostatin A [PMID 24935251]; valproic acid [PMID 23179753, 24935251, 27188386, 28001369].